RHEA:88003: piceatannol + ATP + H2O = piceatannol 4'-O-phosphate + AMP + phosphate + 2 H(+)

Participants:
- piceatannol: CHEBI:28814; formula C14H12O4, charge 0; SMILES Oc1cc(O)cc(/C=C/c2ccc(O)c(O)c2)c1
- ATP [ATP(4−)]: CHEBI:30616; formula C10H12N5O13P3, charge -4; SMILES Nc1ncnc2c1ncn2[C@@H]1O[C@H](COP(=O)([O-])OP(=O)([O-])OP(=O)([O-])[O-])[C@@H](O)[C@H]1O
- H2O [water]: CHEBI:15377; formula H2O, charge 0; SMILES O
- piceatannol 4'-O-phosphate [piceatannol 4'-O-phosphate(2-)]: CHEBI:747530; formula C14H11O7P, charge -2
- AMP [adenosine 5'-monophosphate(2−)]: CHEBI:456215; formula C10H12N5O7P, charge -2; SMILES Nc1ncnc2c1ncn2[C@@H]1O[C@H](COP(=O)([O-])[O-])[C@@H](O)[C@H]1O
- phosphate [hydrogenphosphate]: CHEBI:43474; formula HO4P, charge -2; SMILES O=P([O-])([O-])O
- 2 x H(+) [hydron]: CHEBI:15378; formula H, charge 1; SMILES [H+]
Status: approved, chemically balanced.
Comment: Published in: Hsu, C., Tsai, H.Y., Chen, S.D., Chang, C.F. and Su, N.W. Molecular insights into a promiscuous dikinase catalyzing monophosphorylation of structurally diverse natural polyphenols. ACS Catalysis 15 (2025) 13179–13191. DOI:10.1021/acscatal.5c03147
